Organism: Staphylococcus aureus (strain MSSA476)

Member: Fructose-1,6-bisphosphatase class 3, gene fbp (SAS2401), UniProt Q6G6F9, EC 3.1.3.11
  beta-D-fructose 1,6-bisphosphate + H2O = beta-D-fructose 6-phosphate + phosphate [RHEA:11064]
  Cofactors: Mn(2+)
  Evidence for the pathway: by sequence model
Member: Phosphoenolpyruvate carboxykinase (ATP), gene pckA (SAS1712), UniProt Q6G8E2, EC 4.1.1.49
  oxaloacetate + ATP = phosphoenolpyruvate + ADP + CO2 [RHEA:18617]
  Cofactors: Mn(2+)
  Location: Cytoplasm
  Function: Involved in the gluconeogenesis. Catalyzes the conversion of oxaloacetate (OAA) to phosphoenolpyruvate (PEP) through direct phosphoryl transfer between the nucleoside triphosphate and OAA.
  Evidence for the pathway: by sequence model
Member: Glucose-6-phosphate isomerase, gene pgi (SAS0832), UniProt Q6GAW4, EC 5.3.1.9
  alpha-D-glucose 6-phosphate = beta-D-fructose 6-phosphate [RHEA:11816]
  Location: Cytoplasm
  Evidence for the pathway: by sequence model
Member: Triosephosphate isomerase, gene tpiA (SAS0740), UniProt Q6GB56, EC 5.3.1.1
  D-glyceraldehyde 3-phosphate = dihydroxyacetone phosphate [RHEA:18585]
  Location: Cytoplasm
  Evidence for the pathway: by sequence model

Pathway: gluconeogenesis (carbohydrate biosynthesis) in Staphylococcus aureus (strain MSSA476).
